Nars1 (MGI:MGI:1917473)
GO-CAM causal activity model. Organism: Mus musculus.

Other statements:
- Nars1 (located in mitochondrion) [high throughput direct assay: PMID 18614015]